A human signalling or metabolic network element (an asterisk marks a variant)

Definition:
K15 -> TRAF2 -> TAK1 -> IKK -> NFKBIA -> NFKB

Steps:
1. K15 activates TRAF2.
2. TRAF2 activates TAK1 (MAP3K7).
3. TAK1 activates IKK (CHUK+IKBKB+IKBKG).
4. IKK acts upstream of NFKBIA.
5. NFKBIA acts upstream of NFKB (NFKB1+RELA).

Perturbants:
K21651 (K15)  K15; KSHV signal transducing membrane protein

Genes:
TRAF2; TNF receptor associated factor 2 (GeneID 7186)
MAP3K7; mitogen-activated protein kinase kinase kinase 7 (GeneID 6885)
CHUK; conserved helix-loop-helix ubiquitous kinase (GeneID 1147)
IKBKB; inhibitor of nuclear factor kappa B kinase subunit beta (GeneID 3551)
IKBKG; inhibitor of nuclear factor kappa B kinase subunit gamma (GeneID 8517)
NFKBIA; NFKB inhibitor alpha (GeneID 4792)
NFKB1; nuclear factor kappa B subunit 1 (GeneID 4790)
RELA; RELA proto-oncogene, NF-kB subunit (GeneID 5970)

Name of this network: KSHV K15 to TNF-NFKB signaling pathway
KEGG network element N00173, Homo sapiens
Type: Pathogen

Network maps:
TNF signaling (nt06516)
TNF signaling (cancer) (nt06223)
Kaposi sarcoma-associated herpesvirus (KSHV) (nt06164)

Pathways:
Kaposi sarcoma-associated herpesvirus infection (hsa05167)

Diseases:
Kaposi sarcoma (H00041)

References:
Rahman MM and McFadden G. Modulation of NF-kappaB signalling by microbial pathogens. Nat Rev Microbiol 9:291-306 (2011) doi:10.1038/nrmicro2539
Abere B and Schulz TF. KSHV non-structural membrane proteins involved in the activation of intracellular signaling pathways and the pathogenesis of Kaposi's sarcoma. Curr Opin Virol 20:11-19 (2016) doi:10.1016/j.coviro.2016.07.008
